Complex: DNA polymerase delta complex
Organism: Schizosaccharomyces pombe 972h-
Complex Portal accession: CPX-2100
Also called: Delta DNA polymerase complex; Pol delta
Assembly: Heterotetramer

Believed to be the major polymerase for the elongation of both leading and lagging strands of chromosomal DNA in eukaryotic cells. Required for Okazaki fragment maturation together with Fen1 and proliferating cell nuclear antigen (PCNA). The 3'-5'-exonuclease activity of DNA polymerase delta is important for this process. Also involved in telomerase-mediated telomere addition and participates in several DNA repair pathways

Gene Ontology: double-stranded DNA binding (GO:0003690); DNA-directed DNA polymerase activity (GO:0003887); DNA strand elongation involved in DNA replication (GO:0006271); delta DNA polymerase complex (GO:0043625)

Components:
- tetra-mu3-sulfido-tetrairon (CHEBI:49883), 1 copy
- cdm1 (DNA polymerase delta subunit 4, UniProt O59835), 1 copy
- cdc27 (DNA polymerase delta subunit 3, UniProt P30261), 1 copy
- pol3 (DNA polymerase delta catalytic subunit, UniProt P30316), 1 copy
- cdc1 (DNA polymerase subunit delta-2, UniProt P87324), 1 copy

EC: 2.7.7.7
Rhea reactions: RHEA:22508
Evidence: biological system reconstruction evidence based on inference from background scientific knowledge used in manual assertion (ECO:0005547)